Possible Homo sapiens genes, matched automatically to the figure's text: ECM1, RHO, MTOR, TF, LAP
Possible Mus musculus genes, matched automatically to the figure's text: Ecm1, Rho, Mtor, Apk

Caption: SMAD- and Non-SMAD-dependent TGF-β signaling. Upon liver damage associated signaling, TGF-β molecules are freed from the large latent complex (LLC) through the interaction of integrins with the latent association protein (LAP). Binding of released TGF-β to TβRII results in the formation of a heterotetramer with TβRI, which then initiates the canonical signaling pathway through phosphorylation of R-SMADs, i.e., SMAD2 (S2) and SMAD3 (S3). TGF-β can also activate non-canonical SMAD-independent pathways, as exemplified here by MAPK, mTOR, PI3K/AKT, and Rho/GTPase pathways. Alongside other mechanisms, SMAD7 negatively regulates TGF-β signaling through competing with R-SMADs for TβRI binding. TF: Transcription factors, P: phosphate group, LTBP: latent TGF-β binding protein.
Paper: TGF-β in Hepatic Stellate Cell Activation and Liver Fibrogenesis—Updated 2019. Bedair Dewidar, et al. Cells. 2019 Nov;8(11):1419. PMC6912224, F2
Pathway figure: SMAD- and Non-SMAD-dependent TGFB signaling
